Organism: Desulfosudis oleivorans (strain DSM 6200 / JCM 39069 / Hxd3) (Desulfococcus oleovorans)

Sub-pathway: pyridoxine 5'-phosphate from D-erythrose 4-phosphate
Step 3 of 5: Phosphoserine aminotransferase, gene serC (Dole_3221), UniProt A9A0A5, EC 2.6.1.52
  O-phospho-L-serine + 2-oxoglutarate = 3-phosphooxypyruvate + L-glutamate [RHEA:14329]
  4-(phosphooxy)-L-threonine + 2-oxoglutarate = (R)-3-hydroxy-2-oxo-4-phosphooxybutanoate + L-glutamate [RHEA:16573]
  Cofactors: pyridoxal 5'-phosphate
  Location: Cytoplasm
  Evidence for the pathway: by sequence model
Step 4 of 5: 4-hydroxythreonine-4-phosphate dehydrogenase, gene pdxA (Dole_0633), UniProt A8ZUN0, EC 1.1.1.262
  4-(phosphooxy)-L-threonine + NAD(+) = 3-amino-2-oxopropyl phosphate + CO2 + NADH [RHEA:32275]
  Cofactors: Zn(2+), Mg(2+), Co(2+)
  Location: Cytoplasm
  Evidence for the pathway: by sequence model
Step 5 of 5: Pyridoxine 5'-phosphate synthase, gene pdxJ (Dole_0776), UniProt A8ZVC5, EC 2.6.99.2
  3-amino-2-oxopropyl phosphate + 1-deoxy-D-xylulose 5-phosphate = pyridoxine 5'-phosphate + phosphate + 2 H2O + H(+) [RHEA:15265]
  Location: Cytoplasm
  Function: Catalyzes the complicated ring closure reaction between the two acyclic compounds 1-deoxy-D-xylulose-5-phosphate (DXP) and 3-amino-2-oxopropyl phosphate (1-amino-acetone-3-phosphate or AAP) to form pyridoxine 5'-phosphate (PNP) and inorganic phosphate.
  Evidence for the pathway: by sequence model

Pathway: pyridoxine 5'-phosphate biosynthesis (cofactor biosynthesis) in Desulfosudis oleivorans (strain DSM 6200 / JCM 39069 / Hxd3) (Desulfococcus oleovorans).
